Lidocaine (Local Anaesthetic) Action Pathway
Source: PathBank, through Pathway Commons. Organism: Homo sapiens.
Genes (38): ABCC8, ALG10B, ATP1A1, ATP1A2, ATP1A3, ATP1A4, ATP1B1, ATP1B2, ATP1B3, CACNA1A, CACNA1C, CACNA1G, CACNA1H, CACNA2D2, CACNB1, CHRNA4, CHRNB2, CYP1A2, CYP3A4, FXYD2, GRIN1, GRIN2A, GRIN3A, KCND2, KCNE2, KCNH2, KCNIP2, KCNQ2, KCNQ3, KCNQ4, KCNQ5, ORAI1, SCN10A, SCN1B, SCN5A, SNTA1, SNTB1, SNTB2
Small molecules (12): 2,6-dimethylaniline; 2-Amino-3-methylbenzoate; 3-Hydroxylidocaine; 3-Hydroxymonoethylglycinexylidide; 4-hydroxy-2,6-dimethylaniline; calcium(2+); formaldehyde; glycinexylidide; lidocaine; monoethylglycinexylidide; potassium(1+); sodium(1+)
Pathway Commons derived these pairs by rule from the database's reactions. Any PMIDs belong to those reactions, and may not test the pair.

Binary relations derived from the pathway's reactions:
- Each of ABCC8, KCND2, KCNE2, KCNH2, KCNIP2 catalyses a step that precedes the step catalysed by ATP1A1, ATP1A2, ATP1A3, ATP1A4, ATP1B1, ATP1B2, ATP1B3, FXYD2 [PMID 2430951, 2477373, 2559024, 2838329, 8798450, 8918259 and 64 more].
- ALG10B catalyses a step that precedes the step catalysed by ATP1A1, ATP1A2, ATP1A3, ATP1A4, ATP1B1, ATP1B2, ATP1B3, FXYD2.
- Each of ATP1A1, ATP1A2, ATP1A3, ATP1A4, ATP1B1, ATP1B2, ATP1B3, FXYD2 catalyses a step that precedes the step catalysed by CHRNA4, CHRNB2, SCN10A, SCN1B, SCN5A [PMID 1309946, 1325650, 2430951, 2477373, 2559024, 2838329 and 51 more]; SNTA1, SNTB1, SNTB2.
- Each of CHRNA4, CHRNB2 catalyses a step that precedes the step catalysed by ATP1A1, ATP1A2, ATP1A3, ATP1A4, ATP1B1, ATP1B2, ATP1B3, FXYD2 [PMID 1309946, 1325650, 2430951, 2477373, 2559024, 2838329 and 51 more].
- lidocaine is consumed under control of CYP1A2 [PMID 15447735]; CYP3A4 [PMID 15383492, 15447735, 15887009, 18846481].
- 3-Hydroxylidocaine is used to produce 3-Hydroxymonoethylglycinexylidide.
- monoethylglycinexylidide is used to produce 2,6-dimethylaniline, 3-Hydroxymonoethylglycinexylidide, glycinexylidide.
- 2,6-dimethylaniline is used to produce 2-Amino-3-methylbenzoate, 4-hydroxy-2,6-dimethylaniline.
- glycinexylidide is used to produce 2,6-dimethylaniline.
- lidocaine is used to produce 2,6-dimethylaniline, 3-Hydroxylidocaine, formaldehyde, monoethylglycinexylidide.
- CYP1A2 controls production of 3-Hydroxylidocaine, monoethylglycinexylidide; formaldehyde [PMID 8553685].
- CYP3A4 controls production of 3-Hydroxylidocaine; formaldehyde [PMID 9586962]; monoethylglycinexylidide [PMID 15887009].
- Each of ABCC8, KCND2, KCNE2, KCNH2, KCNIP2 controls transport of the chemical potassium(1+) [PMID 9023774, 9230439, 9452476, 9831708, 10025409, 10219239 and 51 more].
- ALG10B controls transport of the chemical potassium(1+).
- Each of CACNA1A, CACNB1, GRIN1, GRIN2A, ORAI1 controls transport of the chemical calcium(2+) [PMID 1309948, 2457808, 2844759, 5961668, 6218823, 8107964 and 49 more].
- Each of CACNA1C, CACNA2D2 controls transport of the chemical calcium(2+) [PMID 1309948, 2457808, 2844759, 5961668, 6218823, 7641683 and 63 more].
- Each of CACNA1G, CACNA1H, GRIN3A, KCNQ2, KCNQ3, KCNQ4, KCNQ5 controls transport of the chemical calcium(2+).
- Each of CHRNA4, CHRNB2 controls transport of the chemical sodium(1+) [PMID 1309946, 1325650, 7720699, 8626462, 8987816, 9037075 and 38 more]; potassium(1+); calcium(2+) [PMID 1309948, 2457808, 2844759, 5961668, 6218823, 8107964 and 49 more].
- Each of SCN10A, SCN1B, SCN5A controls transport of the chemical sodium(1+) [PMID 1309946, 1325650, 7720699, 8626462, 8987816, 9037075 and 38 more].
- Each of SNTA1, SNTB1, SNTB2 controls transport of the chemical sodium(1+).
- Found in complexes with one another: ATP1A1, ATP1A2, ATP1A3, ATP1A4, ATP1B1, ATP1B2, ATP1B3, FXYD2 [PMID 14681455, 18075585, 19542013, 21228272, 25772291, 35803952 and 1 more].
- Found in complexes with one another: CACNA1A, CACNA2D2, CACNB1.
- Found in complexes with one another: GRIN1, GRIN2A, GRIN3A [PMID 14681455, 18184566, 19793963, 22246434, 24386575, 25556790 and 1 more].
- Found in complexes with one another: CHRNA4, CHRNB2 [PMID 12202488].
- Found in complexes with one another: KCND2, KCNIP2 [PMID 11747815, 14681455].
- Found in complexes with one another: SCN10A, SCN1B.